Organism: Rickettsia peacockii (strain Rustic)

Member: S-adenosylmethionine:tRNA ribosyltransferase-isomerase, gene queA (RPR_01855), UniProt C4K0Y4, EC 2.4.99.17
  7-aminomethyl-7-carbaguanosine(34) in tRNA + S-adenosyl-L-methionine = epoxyqueuosine(34) in tRNA + adenine + L-methionine + 2 H(+) [RHEA:32155]
  Location: Cytoplasm
  Function: Transfers and isomerizes the ribose moiety from AdoMet to the 7-aminomethyl group of 7-deazaguanine (preQ1-tRNA) to give epoxyqueuosine (oQ-tRNA).
  Evidence for the pathway: by sequence model
Member: Queuine tRNA-ribosyltransferase, gene tgt (RPR_01385), UniProt C4K0T2, EC 2.4.2.29
  7-aminomethyl-7-carbaguanine + guanosine(34) in tRNA = 7-aminomethyl-7-carbaguanosine(34) in tRNA + guanine [RHEA:24104]
  Cofactors: Zn(2+)
  Evidence for the pathway: by sequence model

Pathway: tRNA-queuosine biosynthesis (trna modification) in Rickettsia peacockii (strain Rustic).
